ZNF808: pathway-derived functional interactions
Reactome functional interaction network. Organism: Homo sapiens.

- ZNF808 is acted on by [expression control] FOXA1, FOXA2.